Glovadalen (USAN/INN)
KEGG drug D13239

Properties
* Formula: C24H27Cl2N3O3
* Exact mass: 475.1429
* Mol weight: 476.39

Efficacy
* Antiparkinsonian, Dopamine receptor agonist

Targets
* DRD1

Pathways of the targets
* Neuroactive ligand signaling (hsa04082)
* Dopaminergic synapse (hsa04728)

Class
* Neuropsychiatric agent
* DG01472  Dopamine agonist
* DG01467  Dopamine D1-receptor agonist

Classification
* Drug groups > Neuropsychiatric agent > DG01472  Dopamine agonist > DG01467  Dopamine D1-receptor agonist
* Target-based classification of drugs > G Protein-coupled receptors > Rhodopsin family > Dopamine > DRD1

Comment
* Treatment of Parkinson's disease

Cross-references
* CAS: 2576359-31-2
* PubChem: 523033190
